Organism: Arabidopsis thaliana
Source: PlantGSEA

Genes (20):
CNBT1, CNGC1, CNGC10, CNGC11, CNGC12, CNGC13, CNGC14, CNGC15, CNGC16, CNGC17, CNGC18, CNGC19, CNGC3, CNGC4, CNGC5, CNGC6, CNGC7, CNGC8, CNGC9, DND1

Set: ION_CHANNEL_FAMILIES_CYCLIC_NUCLEOTIDE_GATED_CHANNEL_FAMILY
Ion Channel Families ,Cyclic nucleotide gated channel family
Collection: other
